3-amino-5-hydroxybenzoyl-[ansatrienin PKS] (cpd48585) in ModelSEED biochemistry

formula C21H31N4O10PR2S, charge 0; SMILES *[NH2+][C@@H](COP(=O)([O-])OCC(C)(C)[C@@H](O)C(=O)NCCC(=O)NCCSC(=O)c1cc(N)cc(O)c1)C(*)=O

MetaCyc Amino-Hydroxybenzoyl-Ansatrienin-PKS

Formed in:
- ATP + AHBA + Polyketide-ACP-Proteins <=> PPi + AMP + 3-amino-5-hydroxybenzoyl-[ansatrienin PKS] (rxn57825)
Consumed in:
- 9 NADPH + 17 H+ + 6 Malonyl-CoA + 2 D-methylmalonyl-CoA + 3-amino-5-hydroxybenzoyl-[ansatrienin PKS] <=> 5 H2O + 9 NADP + 8 CoA + 8 CO2 + nonaketide-[ansatrienin PKS] (rxn58157)